NFKB2: pathway-derived functional interactions
Reactome functional interaction network. Organism: Homo sapiens.

- NFKB2 acts on [activation] CASP1, IL18, IL1B.
- NFKB2 acts on [catalysis, shared input] RPS27A, UBA3, UBA52, UBB, UBC, UBE2M.
- NFKB2 acts on [expression control] BCL2, BCL2L1, CD40LG, CXCL8, EGFR, VCAM1.
- NFKB2 acts on and is inhibited (-) by [activation, expression control, inhibition, same complex] RELA.
- NFKB2 is acted on by [activation, catalysis, same complex, shared input] CHUK.
- NFKB2 is acted on by [activation, same complex, shared input] BTRC, MAP3K14.
- NFKB2 is acted on by [activation] AGER, APP, DHX9, HMGB1, IL12A, IL12B, IL12RB1, IL12RB2, JAK2, MYD88, S100A12, S100B, SAA1, TYK2.
- NFKB2 is acted on by [catalysis, shared input] SUMO1, UBE2I.
- NFKB2 is acted on by [catalysis] ADRM1, IKBKB, IKBKG, PSMA1, PSMA2, PSMA3, PSMA4, PSMA5, PSMA6, PSMA7, PSMB1, PSMB2, PSMB3, PSMB4, PSMB5, PSMB6, PSMB7, PSMC1, PSMC2, PSMC3, PSMC4, PSMC5, PSMC6, PSMD1, PSMD11, PSMD12, PSMD13, PSMD14, PSMD2, PSMD3, PSMD6, PSMD7, PSMD8, SEM1, SETD6.
- NFKB2 is acted on by [expression control] CTCF, NFKB1.
- NFKB2 is functionally linked, without direction, to [same complex, shared input] CUL1, FBXW11, NFKBIA, NFKBIB, SKP1.
- NFKB2 is inhibited by (-) [inhibition, same complex, shared input] RELB.
- NFKB2 is inhibited by (-) [inhibition] NKIRAS1, NKIRAS2.